Lipid IV(A) biosynthesis in Stenotrophomonas maltophilia (strain R551-3)

Class: Glycolipid biosynthesis

Sub-pathway: lipid IV(A) from (3R)-3-hydroxytetradecanoyl-[acyl-carrier-protein] and UDP-N-acetyl-alpha-D-glucosamine
Step 1 of 6: Acyl-[acyl-carrier-protein]--UDP-N-acetylglucosamine O-acyltransferase, gene lpxA (Smal_1254), UniProt B4SQ11, EC 2.3.1.129
  a (3R)-hydroxyacyl-[ACP] + UDP-N-acetyl-alpha-D-glucosamine = a UDP-3-O-[(3R)-3-hydroxyacyl]-N-acetyl-alpha-D-glucosamine + holo-[ACP] [RHEA:67812]
  Location: Cytoplasm
  Function: Involved in the biosynthesis of lipid A, a phosphorylated glycolipid that anchors the lipopolysaccharide to the outer membrane of the cell.
  Evidence for the pathway: by sequence model
Step 2 of 6: UDP-3-O-acyl-N-acetylglucosamine deacetylase, gene lpxC (Smal_0608), UniProt B4SJY1, EC 3.5.1.108
  a UDP-3-O-[(3R)-3-hydroxyacyl]-N-acetyl-alpha-D-glucosamine + H2O = a UDP-3-O-[(3R)-3-hydroxyacyl]-alpha-D-glucosamine + acetate [RHEA:67816]
  Cofactors: Zn(2+)
  Function: Catalyzes the hydrolysis of UDP-3-O-myristoyl-N-acetylglucosamine to form UDP-3-O-myristoylglucosamine and acetate, the committed step in lipid A biosynthesis.
  Evidence for the pathway: by sequence model
Step 4 of 6: UDP-2,3-diacylglucosamine hydrolase, gene lpxH (Smal_0816), UniProt B4SLL1, EC 3.6.1.54
  UDP-2-N,3-O-bis[(3R)-3-hydroxytetradecanoyl]-alpha-D-glucosamine + H2O = 2-N,3-O-bis[(3R)-3-hydroxytetradecanoyl]-alpha-D-glucosaminyl 1-phosphate + UMP + 2 H(+) [RHEA:25213]
  Cofactors: Mn(2+)
  Location: Cell inner membrane; Peripheral membrane protein; Cytoplasmic side
  Function: Hydrolyzes the pyrophosphate bond of UDP-2,3-diacylglucosamine to yield 2,3-diacylglucosamine 1-phosphate (lipid X) and UMP by catalyzing the attack of water at the alpha-P atom. Involved in the biosynthesis of lipid A, a phosphorylated glycolipid that anchors the lipopolysaccharide to the outer membrane of the cell.
  Evidence for the pathway: by sequence model
Step 6 of 6: Tetraacyldisaccharide 4'-kinase, gene lpxK (Smal_1399), UniProt B4SQP9, EC 2.7.1.130
  a lipid A disaccharide + ATP = a lipid IVA + ADP + H(+) [RHEA:67840]
  Evidence for the pathway: by sequence model
